D-myo-inositol-5-phosphate metabolism (MetaCyc pathway; reactions matched in BKMS-react)

1. 1-phosphatidyl-1D-myo-inositol 3,5-bisphosphate + H2O = 1-phosphatidyl-1D-myo-inositol 5-phosphate + phosphate
   enzyme:  (EC 3.1.3); phosphoinositide 5-phosphatase (EC 3.1.3.36) [Homo sapiens FIG4, INPP5B, INPP5E, INPP5K, OCRL, INPP5J, INPP5D, SYNJ1, SYNJ2; Mus musculus Fig4, Inpp5b, Inpp5e, Inpp5k, Ocrl, Inpp5j, Ptprq, Inpp5d, Synj1, Synj2; Saccharomyces cerevisiae S288C INP51, INP52, INP53, INP54; Arabidopsis thaliana IP5P3, IP5P6, IP5P7, IP5P9, IP5P11, IP5P14, IP5P15]; inositol-polyphosphate 5-phosphatase (EC 3.1.3.56) [Homo sapiens INPP5A, INPP5B, INPP5K, OCRL, INPP5J, INPP5D; Mus musculus Inpp5a, Inpp5b, Inpp5k, Ocrl, Inpp5j, Inpp5d; Arabidopsis thaliana IP5P1, IP5P2, IP5P12, IP5P13]; phosphatidylinositol-3,5-bisphosphate 3-phosphatase (EC 3.1.3.95) [Homo sapiens MTM1, MTMR1, MTMR2, MTMR3, MTMR4, MTMR6, MTMR8, MTMR14, PTPRQ, SYNJ1, SYNJ2; Mus musculus Mtm1, Mtmr1, Mtmr2, Mtmr3, Mtmr4, Mtmr6, Mtmr14, Ptprq, Synj1, Synj2; Arabidopsis thaliana MTM1, MTM2]
   note: natural substrates
   ids: MetaCyc RXN-10938,RXN-10958; SABIO-RK 14198; BRENDA BR50989,BS380869
2. ATP + 1-phosphatidyl-1D-myo-inositol 5-phosphate = ADP + 1-phosphatidyl-1D-myo-inositol 4,5-bisphosphate
   enzyme: 1-phosphatidylinositol-5-phosphate 4-kinase (EC 2.7.1.149) [Homo sapiens PIP4K2A, PIP4K2B, PIP4K2C; Mus musculus Pip4k2a, Pip4k2b, Pip4k2c]; 1-phosphatidylinositol-4-phosphate 5-kinase (EC 2.7.1.68) [Homo sapiens PIP5K1A, PIP5K1B, PIP5K1C; Mus musculus Pip5k1a, Pip5k1b, Pip5k1c; Saccharomyces cerevisiae S288C MSS4; Arabidopsis thaliana PIP5K1, PIP5K2, PIP5K3, PIP5K4, PIP5K5, PIP5K6, PIP5K7, PIP5K8, PIP5K9, PIP5K10, PIP5K11]
   note: natural substrates
   ids: KEGG R05803; MetaCyc 2.7.1.149-RXN; SABIO-RK 5394; BRENDA BR36935
3. 1-phosphatidyl-1D-myo-inositol 4,5-bisphosphate + H2O = 1D-myo-inositol 1,4,5-trisphosphate + diacylglycerol
   enzyme: phosphoinositide phospholipase C (EC 3.1.4.11) [Homo sapiens PLCB1, PLCB2, PLCB3, PLCB4, PLCD1, PLCD3, PLCD4, PLCE1, PLCG1, PLCG2, PLCH1, PLCH2; Mus musculus Plcb1, Plcb2, Plcb3, Plcd1, Plcd3, Plcd4, Plce1, Plcg1, Plcg2, Plch1, Plch2, Plcz1; Saccharomyces cerevisiae S288C PLC1; Arabidopsis thaliana PLC1, PLC2, PLC3, PLC4, PLC5, PLC6, PLC7, PLC8, PLC9]; phospholipase C (EC 3.1.4.3) [Homo sapiens SMPD1, PHOSPHO1, SGMS1, SGMS2; Mus musculus Smpd1, Phospho1, Sgms1, Sgms2; Arabidopsis thaliana NPC4, NPC5]
   note: natural substrates
   ids: KEGG R03435; MetaCyc 3.1.4.11-RXN; SABIO-RK 3231; BRENDA BR48403
4. 1-phosphatidyl-1D-myo-inositol 4,5-bisphosphate + H2O = 1-phosphatidyl-1D-myo-inositol 5-phosphate + phosphate
   enzyme: phosphatidylinositol-4,5-bisphosphate 4-phosphatase (EC 3.1.3.78) [Homo sapiens PIP4P1, PIP4P2; Mus musculus Pip4p1, Pip4p2]
   note: natural substrates
   ids: KEGG R08981; MetaCyc RXN-9779; BRENDA BR48795
Gene names in square brackets are Swiss-Prot proteins with that EC number.